Relations of Homo sapiens GUCA1B in Comparative Toxicogenomics Database, through Pathway Commons
Gene-to-gene relations here were derived automatically, often by joining two papers through a shared chemical. They need not mean that one gene acts on the other.

GUCA1B is affected by 2,2',4,4'-Tetrabromodiphenyl ether [PMID 19095052]; Arsenic [PMID 18414638]; BKM120 [PMID 36139627]; CGP 52608 [PMID 28238834]; all-trans-retinoic acid [PMID 23724009]; aristolochic acid A [PMID 33212167]; benzo[a]pyrene [PMID 22316170]; cisplatin [PMID 27392435]; copper(II) sulfate [PMID 19549813]; lead(0) [PMID 28903495]; quercetin [PMID 21632981]; sotorasib [PMID 36139627]; tebuconazole [PMID 30458266]; trametinib [PMID 36139627].
GUCA1B is in a complex with RORA.